Relations of Homo sapiens SEC22A in Comparative Toxicogenomics Database, through Pathway Commons

SEC22A is affected by (-)-epigallocatechin 3-gallate [PMID 22079256]; 5-aza-2'-deoxycytidine [PMID 23300844]; bisphenol A [PMID 29275510, 31601247, 33376534]; cisplatin [PMID 23300844, 27392435]; copper(II) sulfate [PMID 19549813]; dicrotophos [PMID 28302478]; ethyl methanesulfonate [PMID 23649840]; formaldehyde [PMID 23649840]; gallic acid [PMID 34408198]; hydrogen peroxide [PMID 18951874]; methyl methanesulfonate [PMID 23649840]; methylmercury chloride [PMID 23458150, 28001369]; paracetamol [PMID 22230336]; potassium chromate [PMID 22079256]; quercetin [PMID 21632981]; temozolomide [PMID 31758290]; trichostatin A [PMID 24935251]; valproic acid [PMID 17963808, 24935251, 25979313, 29154799].